A compound

Properties:
* Formula: C21H42N2O6PR

Reactions:
* CDP-ethanolamine + N-Acylsphingosine <=> CMP + this compound (R01503, EC 2.7.8.48, 2.7.8.-)
* Phosphatidylethanolamine + N-Acylsphingosine <=> this compound + 1,2-Diacyl-sn-glycerol (R13541, EC 2.7.8.48)

Pathways:
* Sphingolipid metabolism (map00600)

Classification:
* Lipids > SP  Sphingolipids > SP03 Phosphosphingolipids > SP0302 Ceramide phosphoethanolamines

The compound described above: Ceramide phosphoethanolamine
KEGG compound C06062
Also called: Ceramide phosphorylethanolamine

Comment:
* Generic compound in reaction hierarchy

Cross-references:
* PubChem: 8332
* ChEBI: 28943
* LIPIDMAPS: LMSP03020000
